4-chlorobenzoate--CoA ligase
Rhea reaction RHEA:23220

Enzyme classification: EC 6.2.1.33, 4-chlorobenzoate--CoA ligase
Equation: 4-chlorobenzoate + ATP + CoA = 4-chlorobenzoyl-CoA + AMP + diphosphate
Left side:
- 4-chlorobenzoate: CHEBI:17861; formula C7H4ClO2, charge -1; SMILES O=C([O-])c1ccc(Cl)cc1
- ATP [ATP(4−)]: CHEBI:30616; formula C10H12N5O13P3, charge -4; SMILES Nc1ncnc2c1ncn2[C@@H]1O[C@H](COP(=O)([O-])OP(=O)([O-])OP(=O)([O-])[O-])[C@@H](O)[C@H]1O
- CoA [coenzyme A(4−)]: CHEBI:57287; formula C21H32N7O16P3S, charge -4; SMILES CC(C)(COP(=O)([O-])OP(=O)([O-])OC[C@H]1O[C@@H](n2cnc3c(N)ncnc32)[C@H](O)[C@@H]1OP(=O)([O-])[O-])[C@@H](O)C(=O)NCCC(=O)NCCS
Right side:
- 4-chlorobenzoyl-CoA [4-chlorobenzoyl-CoA(4−)]: CHEBI:57354; formula C28H35ClN7O17P3S, charge -4; SMILES CC(C)(COP(=O)([O-])OP(=O)([O-])OC[C@H]1O[C@@H](n2cnc3c(N)ncnc32)[C@H](O)[C@@H]1OP(=O)([O-])[O-])[C@@H](O)C(=O)NCCC(=O)NCCSC(=O)c1ccc(Cl)cc1
- AMP [adenosine 5'-monophosphate(2−)]: CHEBI:456215; formula C10H12N5O7P, charge -2; SMILES Nc1ncnc2c1ncn2[C@@H]1O[C@H](COP(=O)([O-])[O-])[C@@H](O)[C@H]1O
- diphosphate [diphosphate(3−)]: CHEBI:33019; formula HO7P2, charge -3; SMILES O=P([O-])([O-])OP(=O)([O-])O
Reaction SMILES (left to right): O=C([O-])C1=CC=C(Cl)C=C1.NC1=NC=NC2=C1N=CN2[C@@H]1O[C@H](COP(=O)([O-])OP(=O)([O-])OP(=O)([O-])[O-])[C@@H](O)[C@H]1O.CC(C)(COP(=O)([O-])OP(=O)([O-])OC[C@H]1O[C@@H](N2C=NC3=C2N=CN=C3N)[C@H](O)[C@@H]1OP(=O)([O-])[O-])[C@@H](O)C(=O)NCCC(=O)NCCS>>CC(C)(COP(=O)([O-])OP(=O)([O-])OC[C@H]1O[C@@H](N2C=NC3=C2N=CN=C3N)[C@H](O)[C@@H]1OP(=O)([O-])[O-])[C@@H](O)C(=O)NCCC(=O)NCCSC(=O)C1=CC=C(Cl)C=C1.NC1=NC=NC2=C1N=CN2[C@@H]1O[C@H](COP(=O)([O-])[O-])[C@@H](O)[C@H]1O.O=P([O-])([O-])OP(=O)([O-])O
Status: approved, chemically balanced.
Gene Ontology function: GO:0018861 4-chlorobenzoate-CoA ligase activity
Cross-references: MetaCyc 6.2.1.33-RXN; KEGG R03932
Specific form of: a carboxylate + ATP + CoA = an acyl-CoA + AMP + diphosphate (RHEA:24336)

Enzymes curated in Swiss-Prot (3 proteins, 2 organisms):
- Arthrobacter sp: fcbA1, 4-chlorobenzoate--CoA ligase (P86831; experimental; PMID:15068371); fcbA2, 4-chlorobenzoate--CoA ligase (P86832; experimental; PMID:15068371)
- Pseudomonas sp. (strain CBS-3): 4-chlorobenzoate--CoA ligase (A5JTM6; experimental; PMID:1418673, PMID:1610806, PMID:9398293)

Literature: PMID:1418673, PMID:9398293, PMID:1610806, PMID:7765837
